SynGO synapse annotation of Capn1
Organism: Rattus norvegicus
Type: Gene Ontology causal activity model
Rationale: Figure 2: Synaptic NMDAR-dependent calpain activation degrades PHLPP1 and activates Akt and ERK1/2 pathway. (rat brain P2 fraction, purified μ-calpain = CAPN1, calpain 1) Figure 6: A μ-calpain-specific inhibitor blocks synaptic NMDAR-induced PHLPP1 degradation but not extrasynaptic NMDAR induced neurotoxicity. Figure 8: μ-calpain but not m-calpain (CAPN2, calpain 2) is recruited to synaptic NMDAR complex following synaptic NMDAR activation.. Experimental description: M&M: "Primary neuronal cultures. Cortical tissues were dissected from embryonic day 18 rats and digested with papain (2 mg/ml, Sigma) for 30 min at 37°C."

Annotated activities:
1. activity of Capn1 [cell fractionation, cell-based assay, over expression analysis, pharmacological assay, qualitative western immunoblotting: PMID 24285894]
   part of: protein catabolic process at postsynapse (occurs in cerebral cortex) [PMID 24285894]

Gene products: Capn1